Pimelyl-[acyl-carrier protein] (cpd21087) in ModelSEED biochemistry

formula C7H11O3RS, charge 0; SMILES *[NH2+][C@@H](COP(=O)([O-])OCC(C)(C)[C@@H](O)C(=O)NCCC(=O)NCCSC(=O)CCCCCC(=O)[O-])C(*)=O

Synonyms: 7-Hydroxy-7-oxoheptanoyl-[acyl-carrier protein]; O-(S-pimeloylpantetheine-4'-phosphoryl)-L-serine(2-) residue; Pimeloyl-ACPs; Pimeloyl-[acp]; Pimeloyl-[acyl-carrier protein]; Pimelyl-[acp]; a 6-carboxyhexanoyl-[acp]; a pimeloyl-[acp]

KEGG C19845; MetaCyc Pimeloyl-ACPs; ChEBI 78846

Formed in:
- H2O + Pimelyl-[acyl-carrier protein] methyl ester <=> Methanol + Pimelyl-[acyl-carrier protein] (rxn16573, EC 3.1.1.85)
- 3 O2 + Acyl-[acyl-carrier protein] + 2 Reduced flavodoxin <=> 3 H2O + 2 Oxidized flavodoxin + n-Alkanal + Pimelyl-[acyl-carrier protein] (rxn40022, EC 1.14.15.12)
- H2O + Oxidized-flavodoxins + 7-Oxoheptanoyl-ACPs <=> H+ + Pimelyl-[acyl-carrier protein] + Reduced-flavodoxins (rxn45111)
- 3 O2 + Long-Chain-Acyl-ACPs + 2 Reduced-flavodoxins <=> 3 H2O + H+ + Pimelyl-[acyl-carrier protein] + 2 Oxidized-flavodoxins + n-Alkanals (rxn47394, EC 1.14.14.46)
Consumed in:
- L-Alanine + H+ + Pimelyl-[acyl-carrier protein] <=> CO2 + 8-Amino-7-oxononanoate + ACP (rxn21864, EC 2.3.1.47)
- NAD + Pimelyl-[acyl-carrier protein] <=> NADH + H+ (rxn57500)